MNXR130964: 3(or 17)beta-hydroxysteroid dehydrogenase

Reaction: 2 NADH + (1S)-bornane-2,3-dione + 2 H(+) = 1,7,7-trimethylbicyclo[2.2.1]heptane-2,3-diol + 2 NAD(+)
Mass and charge balanced.
Compounds:
- NADH (MNXM10; chebi:57945), C21H27N7O14P2, charge -2, SMILES NC(=O)C1=CN([C@@H]2O[C@H](COP(=O)([O-])OP(=O)([O-])OC[C@H]3O[C@@H](N4C=NC5=C4N=CN=C5N)[C@H](O)[C@@H]3O)[C@@H](O)[C@H]2O)C=CC1
- (1S)-bornane-2,3-dione (MNXM163940; chebi:36777), C10H14O2, charge 0, SMILES CC1(C)[C@H]2CC[C@]1(C)C(=O)C2=O
- H(+) (MNXM1; mnx:PROTON), H, charge 1, SMILES [H+]
- 1,7,7-trimethylbicyclo[2.2.1]heptane-2,3-diol (MNXM162882; sabiorkM:27257), C10H18O2, charge 0, SMILES CC1(C)C2CCC1(C)C(O)C2O
- NAD(+) (MNXM8; chebi:57540), C21H26N7O14P2, charge -1, SMILES NC(=O)C1=CC=C[N+]([C@@H]2O[C@H](COP(=O)([O-])OP(=O)([O-])OC[C@H]3O[C@@H](N4C=NC5=C4N=CN=C5N)[C@H](O)[C@@H]3O)[C@@H](O)[C@H]2O)=C1
EC numbers: 1.1.1.51 (3(or 17)beta-hydroxysteroid dehydrogenase)

The same reaction in each source database:
- SABIO-RK 11971: 2 NADH + 2 H+ + (1S)-(+)-Camphorquinone = 2 NAD+ + 1,7,7-trimethylbicyclo[2.2.1]heptane-2,3-diol
